Reaction: S-Adenosyl-L-methionine + Phenol <-> S-Adenosyl-L-homocysteine + Anisole (SABIO-RK)
KEGG Reaction: R01239
MetaNetX Reaction: MNXR106878
Rhea Reaction: 14811 14810 14812 14809
MetaCyc Reaction: PHENOL-O-METHYLTRANSFERASE-RXN

Homo sapiens: phenol O-methyltransferase (EC 2.1.1.25). Source: Human erythrocyte phenol O-methyltransferase: radiochemical microassay and biochemical properties (PMID 709878).
  - S-Adenosyl-L-methionine + Phenol => Anisole + S-Adenosyl-L-homocysteine; tissue erythrocyte; rate law Michaelis-Menten; pH 9.5, 37 °C; concentration(Phenol) 0 to 0.05 M, Km(Phenol) 0.002 M